# Aminacrine hydrochloride (USAN)
KEGG drug D02905
Also called: Aminoacridine hydrochloride; Monacrin (TN)

[Properties]
Formula: C13H10N2. HCl
Exact mass: 230.0611
Mol weight: 230.69

[Efficacy]
Antiseptic, Disinfectant (topical)

[Classification]
Anatomical Therapeutic Chemical (ATC) classification > D DERMATOLOGICALS > D08 ANTISEPTICS AND DISINFECTANTS > D08A ANTISEPTICS AND DISINFECTANTS > D08AA Acridine derivatives > D08AA02 Aminoacridine

[Comment]
Aminacrine is called Aminoacridine in INN
ATC code: D08AA02

[Cross-references]
CAS: 134-50-9
PubChem: 17397062
ChEBI: 74837
LigandBox: D02905
J-GLOBAL: J237.240A
